hipk3a (ZFIN:ZDB-GENE-061207-54)
Organism: Danio rerio
Type: Gene Ontology causal activity model

Annotated activities:
- hipk3a acts causally upstream of or within cellular response to xenobiotic stimulus [direct assay: PMID 18618001]